Pathway figure: EMT-TFs metabolically reprogram normal lung epithelial cells towards a neoplastic-prone state
Paper: Author’s view: epithelial plasticity metabolically reprograms normal cells towards a neoplastic-prone state. Hailun Wang, et al. Mol Cell Oncol. 2019;6(1):1543485. PMC6370387, F1
Candidate Mus musculus genes, from OCR of the figure and alias matching: ras, Twist1, Ogt

Caption: EMT-TFs metabolically reprogram normal lung epithelial cells towards a neoplastic-prone state. Upper-right panel – Aberrantly activated mutant RAS protein (purple colored protein) leads to premature cellular senescence of lung epithelial cells as shown by blue cells that is enforced by p53 (TP53, best known as p53, aqua colored protein)-dependent oncogene-induced senescence. Lower-right panel – epithelial-mesenchymal transition-transcription factors (EMT-TFs) TWIST1 and SNAIL1 (violet and salmon colored proteins, respectively) reprogram epithelial metabolism towards a tumorigenic permissive state by upregulation of the final product of the hexosamine biosynthesis pathway, UDP-N-acetylglucosamine (UDP-GlcNAc), and the O-GlcNAc transferase (OGT) – the enzyme responsible for adding GlcNAc molecules onto proteins (blue colored protein). This metabolic shift leads to increased global O-GlcNAcylation that in the background of activated mutant RAS protein (purple colored protein) results in increased KrasG12D-induced lung tumorigenesis (neoplastic collection of cells invading through the basement membrane).
